Aprepitant
Meriones unguiculatus, Comparative Toxicogenomics Database, MeSH D000077608

Interactions in context:
- Aprepitant binds to and results in increased activity of TACR1 protein (PMID 18930726)

Effects on cell and tissue processes:
- Aprepitant inhibits the reaction [senktide results in increased positive regulation of locomotion involved in locomotory behavior], in Brain (PMID 18930726)
